SKI-NCOR1-SIN3A-HDAC1 complex

Organism: Homo sapiens

Subunits
Histone deacetylase 1 (HDAC1, UniProt Q13547), EC 3.5.1.98. Responsible for the deacetylation of lysine residues on the N-terminal part of the core histones (H2A, H2B, H3 and H4). Histone deacetylation gives a tag for epigenetic repression and plays an important role in transcriptional regulation, cell cycle progression and developmental events. Histone deacetylases act via the formation of large multiprotein complexes. Deacetylates SP proteins, SP1 and SP3, and regulates their function. Component of the BRG1-RB1-HDAC1 complex, which negatively regulates the CREST-mediated transcription in resting neurons. Upon calcium stimulation, HDAC1 is released from the complex and CREBBP is recruited, which facilitates transcriptional activation. Deacetylates TSHZ3 and regulates its transcriptional repressor activity. Deacetylates 'Lys-310' in RELA and thereby inhibits the transcriptional activity of NF-kappa-B. Deacetylates NR1D2 and abrogates the effect of KAT5-mediated relieving of NR1D2 transcription repression activity. Component of a RCOR/GFI/KDM1A/HDAC complex that suppresses, via histone deacetylase (HDAC) recruitment, a number of genes implicated in multilineage blood cell development. Involved in CIART-mediated transcriptional repression of the circadian transcriptional activator: CLOCK-ARNTL/BMAL1 heterodimer. Required for the transcriptional repression of circadian target genes, such as PER1, mediated by the large PER complex or CRY1 through histone deacetylation.
Nuclear receptor corepressor 1 (NCOR1, UniProt O75376). Mediates transcriptional repression by certain nuclear receptors. Part of a complex which promotes histone deacetylation and the formation of repressive chromatin structures which may impede the access of basal transcription factors. Participates in the transcriptional repressor activity produced by BCL6.
Paired amphipathic helix protein Sin3a (SIN3A, UniProt Q96ST3). Acts as a transcriptional repressor. Corepressor for REST. Interacts with MXI1 to repress MYC responsive genes and antagonize MYC oncogenic activities. Also interacts with MXD1-MAX heterodimers to repress transcription by tethering SIN3A to DNA. Acts cooperatively with OGT to repress transcription in parallel with histone deacetylation. Involved in he control of the circadian rhythms. Required for the transcriptional repression of circadian target genes, such as PER1, mediated by the large PER complex through histone deacetylation.
Ski oncogene (SKI, UniProt P12755). May play a role in terminal differentiation of skeletal muscle cells but not in the determination of cells to the myogenic lineage. Functions as a repressor of TGF-beta signaling.